Drug: Midomafetamine hydrochloride (USAN)
KEGG drug D12937

## Properties
Formula: C11H15NO2. HCl
Exact mass: 229.0870
Mol weight: 229.70

## Efficacy
Stimulant (central), Hallucinogen

## Comment
Treatment of post-traumatic stress disorder (PTSD)
